3-[4-amino-3-hydroxybutyl]-hydroxy-carbamoyl-propanoate (cpd23170) in ModelSEED biochemistry

formula C8H16N2O5, charge 0, mass 220.0; SMILES [NH3+]C[C@@H](O)CCN(O)C(=O)CCC(=O)[O-]; InChIKey URHGTJHSHKLWGZ-LURJTMIESA-N

MetaCyc CPD-11971

Formed in:
- NADPH + O2 + H+ + N-hydroxy-N-succinyl-putrescine => H2O + NADP + 3-[4-amino-3-hydroxybutyl]-hydroxy-carbamoyl-propanoate (rxn21310)
Consumed in:
- ATP + 2 3-[4-amino-3-hydroxybutyl]-hydroxy-carbamoyl-propanoate <=> PPi + AMP + H+ + pre-alcaligin (rxn21311)